Pyrimidine catabolism in Homo sapiens
Subsystem of Recon3D, a genome-scale metabolic model of Homo sapiens, version 3.01. It holds 35 reactions and 29 genes.

1. D-3-Amino-Isobutanoate:Pyruvate Aminotransferase, Mitochondrial, EC 2.6.1.40
   Pyruvate + D-3-Amino-Isobutanoate <-> 2-Methyl-3-Oxopropanoate + L-Alanine  (mitochondrion)
   Genes: AGXT2
   Evidence: PMID 5773299

2. (R)-3-Amino-2-Methylpropanoate:2-Oxoglutarate Aminotransferase, EC 2.6.1.22
   2-Oxoglutarate + D-3-Amino-Isobutanoate <-> 2-Methyl-3-Oxopropanoate + L-Glutamate  (mitochondrion)
   Genes: ABAT
   Evidence: PMID 5773299

3. Dihydropyrimidinase (5, 6-Dihydrouracil), EC 3.5.2.2
   H2O + 5,6-Dihydrouracil -> H+ + N-Carbamoyl-Beta-Alaninate  (cytosol)
   Genes: DPYS or DPYSL3 or DPYSL2
   Evidence: PMID 8973361

4. B-Ureidopropionase, EC 3.5.1.6
   H2O + 2 H+ + N-Carbamoyl-Beta-Alaninate -> Ammonium + CO2 + Beta-Alanine  (cytosol)
   Genes: UPB1
   Evidence: PMID 10542323, 12450676

5. Dihydrouracil Dehydrogenase (NADP), EC 1.3.1.2
   NADP+ + 5,6-Dihydrouracil <-> H+ + NADPH + Uracil  (cytosol)
   Genes: DPYD
   Evidence: PMID 1512248, 8221682
   Note: _01-26-05 IT based on Lu et al., JBC,1992,24,17102-17109

6. Pyrimidine-Nucleoside Phosphorylase (Uracil), EC 2.4.2.2
   Orthophosphate + Uridine <-> Uracil + Alpha-D-Ribose 1-Phosphate  (cytosol)
   Genes: UPP1 or UPP2 or UPP1
   Evidence: PMID 11278417, 12084455, 12849978, 7488099
   Note: JLR- added reversible form of PYNP2

7. 5'-Nucleotidase (UMP), Lysosomal, EC 3.1.3.5
   H2O + Uridine-5'-Monophosphate -> Orthophosphate + Uridine  (lysosome)
   Genes: ACP2 or ACP3 or ACP6 or ACP5
   Note: Wide specificity for 5'-nucleotides Also see EC 3.1.3.31 IT

8. 5'-Nucleotidase (dCMP), Lysosomal, EC 3.1.3.5
   H2O + Deoxycytidylic Acid -> Orthophosphate + Deoxycytidine  (lysosome)
   Genes: ACP2 or ACP3 or ACP6 or ACP5
   Note: Wide specificity for 5'-nucleotides Also see EC 3.1.3.31 IT

9. 5'-Nucleotidase (CMP), Lysosomal, EC 3.1.3.5
   H2O + Cytidine 5'-Monophosphate -> Orthophosphate + Cytidine  (lysosome)
   Genes: ACP2 or ACP3 or ACP6 or ACP5
   Note: Wide specificity for 5'-nucleotides Also see EC 3.1.3.31 IT

10. 5'-Nucleotidase (dTMP), Lysosomal, EC 3.1.3.5
   H2O + Deoxythymidine-5'-Phosphate -> Orthophosphate + Thymidine  (lysosome)
   Genes: ACP2 or ACP3 or ACP6 or ACP5
   Note: Wide specificity for 5'-nucleotides Also see EC 3.1.3.31 IT

11. CTP Diphosphohydrolase, EC 3.6.1.5
   H2O + Cytidine-5'-Triphosphate <-> H+ + Orthophosphate + Cytidine-5'-DIphosphate  (extracellular space)
   Genes: ENTPD1 or ENTPD3 or ENTPD8
   Evidence: PMID 15652174, 16752921, 17095758

12. CDP Diphosphohydrolase, EC 3.6.1.5
   H2O + Cytidine-5'-DIphosphate <-> H+ + Orthophosphate + Cytidine 5'-Monophosphate  (extracellular space)
   Genes: ENTPD1 or ENTPD3 or ENTPD8
   Evidence: PMID 15652174, 16752921, 17095758

13. Uridine Triphosphate Pyrophosphohydrolase, EC 3.6.1.19
   H2O + Uridine-5'-TrIphosphate -> H+ + Uridine-5'-Monophosphate + Diphosphate  (extracellular space)
   Genes: ITPA
   Evidence: PMID 15652174, 16752921, 17095758

14. 5, 6-Dihydrouracil:NAD+ Oxidoreductase, EC 1.3.1.1
   NAD+ + 5,6-Dihydrouracil -> H+ + NADH + Uracil  (cytosol)
   Evidence: PMID 1260500

15. 5, 6-Dihydrothymine:NAD+ Oxidoreductase, EC 1.3.1.1
   H+ + NADH + Thymine -> NAD+ + 5,6-Dihydrothymine  (mitochondrion)
   Evidence: PMID 1260500, 8615641

16. 2-Deoxyguanosine 5-Triphosphate Pyrophosphohydrolase, EC 3.6.1.19
   H2O + Deoxyguanosine-5'-Triphosphate <-> H+ + Dgmp + Diphosphate  (extracellular space)
   Genes: ITPA
   Evidence: PMID 15652174, 16752921, 17095758

17. DTTP Nucleotidohydrolase, EC 3.6.1.39
   H2O + Deoxythymidine-5'-Triphosphate <-> H+ + Orthophosphate + Deoxythymidine-5'-Diphosphate  (extracellular space)
   Genes: ENTPD1 or ENTPD3 or ENTPD8
   Evidence: PMID 1320895, 6097526, 6297538

18. DTDP Diphosphohydrolase, EC 3.6.1.5
   H2O + Deoxythymidine-5'-Diphosphate <-> H+ + Orthophosphate + Deoxythymidine-5'-Phosphate  (extracellular space)
   Genes: ENTPD1 or ENTPD3 or ENTPD8
   Evidence: PMID 15652174, 16752921, 17095758

19. DUTP Diphosphatase, EC 3.6.1.-, 3.6.1.23, 3.6.1.9
   H2O + Deoxyuridine-5'-Triphosphate -> H+ + Diphosphate + Deoxyuridine-5'-Monophosphate  (cytosol)

20. 5'-Nucleotidase (dUMP), EC 3.1.3.5
   H2O + Deoxyuridine-5'-Monophosphate -> Orthophosphate + Deoxyuridine  (cytosol)
   Genes: NT5C or NT5C3A
   Evidence: PMID 10899995
   Note: Wide specificity for 5'-nucleotides Also see EC 3.1.3.31

21. DCMP Deaminase, EC 3.5.4.12
   H2O + H+ + Deoxycytidylic Acid <-> Ammonium + Deoxyuridine-5'-Monophosphate  (cytosol)
   Genes: DCTD
   Evidence: PMID 7642519, 7685356

22. 5'-Nucleotidase (UMP), EC 3.1.3.5
   H2O + Uridine-5'-Monophosphate -> Orthophosphate + Uridine  (cytosol)
   Genes: NT5C3A
   Evidence: PMID 11795870
   Note: Wide specificity for 5'-nucleotides Also see EC 3.1.3.31

23. 5'-Nucleotidase (CMP), EC 3.1.3.5
   H2O + Cytidine 5'-Monophosphate -> Orthophosphate + Cytidine  (cytosol)
   Genes: NT5C3A or NT5C2 or NT5C1A or NT5C or NT5E or NT5C1B
   Evidence: PMID 11795870
   Note: Wide specificity for 5'-nucleotides Also see EC 3.1.3.31

24. Cytidine Deaminase, EC 3.5.4.5
   H2O + H+ + Cytidine -> Ammonium + Uridine  (cytosol)
   Genes: CDA or AICDA
   Evidence: PMID 14744791, 15087440, 7923172, 8001985, 8422236

25. 5'-Nucleotidase (dTMP), EC 3.1.3.5
   H2O + Deoxythymidine-5'-Phosphate -> Orthophosphate + Thymidine  (cytosol)
   Genes: NT5C or NT5C2 or NT5C1A or NT5C3A or NT5E or NT5C1B
   Evidence: PMID 4291247
   Note: Wide specificity for 5'-nucleotides Also see EC 3.1.3.31. Not clear whether it is cytosolic but enzymes in this metabolism often are

26. Thymidine Phosphorylase, EC 2.4.2.4
   Orthophosphate + Thymidine <-> 2-Deoxy-D-Ribose 1-Phosphate + Thymine  (cytosol)
   Genes: TYMP
   Evidence: PMID 7028324, 718961, 9693094

27. 2-Deoxy-D-Ribose 1-Phosphate Phosphorylase, EC 3.1.3.10
   H2O + 2-Deoxy-D-Ribose 1-Phosphate -> Orthophosphate + 2-Deoxy-D-Ribose  (cytosol)
   Evidence: PMID 9693094

28. Dihydrothymin Dehydrogenase (NADP), EC 1.3.1.2
   NADP+ + 5,6-Dihydrothymine <-> H+ + NADPH + Thymine  (cytosol)
   Genes: DPYD
   Evidence: PMID 1512248, 8221682
   Note: _01-26-05 IT based on Lu et al., JBC,1992,24,17102-17109

29. 5, 6-Dihydrothymine:NAD+ Oxidoreductase, EC 1.3.1.1
   H+ + NADH + Thymine -> NAD+ + 5,6-Dihydrothymine  (cytosol)
   Evidence: PMID 1260500, 8615641

30. Dihydropyrimidinase (Dihydrothymine), EC 3.5.2.2
   H2O + 5,6-Dihydrothymine -> H+ + 3-Ureidoisobutyrate  (cytosol)
   Genes: DPYS
   Note: Also acts on dihydrothymine and hydantoin. Found not specific evidence in PubMed, but Dihydropyrimidinase is supposed to be in cytosol and catalyze this reaction. Old information

31. Beta-Ureidopropionase (D-3-Amino-Isobutanoate Forming), EC 3.5.1.6
   H2O + 2 H+ + 3-Ureidoisobutyrate -> Ammonium + CO2 + D-3-Amino-Isobutanoate  (cytosol)
   Genes: UPB1
   Evidence: PMID 11508704, 5773299

32. Cytosine Deaminase, EC 3.5.4.1
   H2O + H+ + Cytosine -> Ammonium + Uracil  (cytosol)
   Note: JLR. Part of a famous suicide gene combination with 5-fluorocytosine

33. Deoxycytidine Deaminase, EC 3.5.4.14
   H2O + H+ + Deoxycytidine -> Ammonium + Deoxyuridine  (cytosol)
   Genes: CDA or AICDA
   Evidence: PMID 14744791, 15087440, 7923172, 8001985, 8422236

34. ATP:Deoxycitidine 5-Phosphotransferase, EC 2.7.1.74
   ATP + Deoxycytidine -> H+ + ADP + Deoxycytidylic Acid  (cytosol)
   Genes: DCK
   Evidence: PMID 12036920, 1657002, 213049, 8399394, 9342341, 9593124

35. 5'-Nucleotidase (dCMP), EC 3.1.3.5
   H2O + Deoxycytidylic Acid -> Orthophosphate + Deoxycytidine  (cytosol)
   Genes: NT5C1B or NT5C or NT5C1B or GUCA1A or NT5C1A or NT5C3A or NT5E
   Evidence: PMID 11133996
   Note: Wide specificity for 5'-nucleotides Also see EC 3.1.3.31